Curated chemical-gene interactions, Comparative Toxicogenomics Database
Organism: organism not stated

Effects on cell and tissue processes:
- the compound results in decreased cell differentiation, in Skin (PMID 17186576)

Compound: methylparaben (MeSH C015358)
